Reaction: dATP (MNXM286) + Depurinated DNA (MNXM728958) = DNA (MNXM634) + 2-deoxyribose 5-triphosphate (MNXM91171)
Not balanced or not checked.
Compounds:
- dATP (MNXM286; chebi:61404), C10H12N5O12P3, charge -4, SMILES NC1=NC=NC2=C1N=CN2[C@H]1C[C@H](O)[C@@H](COP(=O)([O-])OP(=O)([O-])OP(=O)([O-])[O-])O1
- Depurinated DNA (MNXM728958; seedM:cpd12058)
- DNA (MNXM634; keggC:C00039), C15H25O13P2*3, charge 0, SMILES [*][C@H]1C[C@H](OP(=O)(O)OC[C@H]2O[C@@H]([*])C[C@@H]2OP(=O)(O)OC[C@H]2O[C@@H]([*])C[C@@H]2O)[C@@H](CO)O1
- 2-deoxyribose 5-triphosphate (MNXM91171; chebi:72943), C5H9O13P3, charge -4, SMILES O=P([O-])([O-])OP(=O)([O-])OP(=O)([O-])OC[C@H]1O[C@@H](O)C[C@@H]1O

The same reaction in each source database:
- ModelSEED: dATP + Depurinated DNA = Deoxyribose triphosphate + DNA

Names: dATP:depurinated-DNA purinetransferase; dATP(dGTP)--DNA purinetransferase
EC numbers: 2.6.99.1 (dATP(dGTP)--DNA purinetransferase)
Source identifiers: ModelSEED rxn06519
MetaNetX MNXR135274
